# ARHGAP18
Type: protein
Organism: Homo sapiens
Identifier: Q8N392
Protein name: Rho GTPase-activating protein 18

Curated causal relations that act on it:
- PKN3 (Serine/threonine-protein kinase N3) up-regulates the activity of ARHGAP18 by phosphorylation at Thr158 (RVETVSQtLRKKNKQ), Thr154 (AVQKRVEtVSQTLRK), Ser156 (QKRVETVsQTLRKKN).
  Evidence (PMID 33092266; in vitro): We present strong evidence that PKN3-ARHGAP18 interaction is increased upon ARHGAP18 phosphorylation and that the phosphorylation of ARHGAP18 by PKN3 enhances its GAP domain activity and contributes to negative regulation of active RhoA. These results support our data from phosphoproteomic screen and suggest that ARHGAP18 can be phosphorylated by PKN3 on Thr154, Ser156 and Thr158.